Molecular epigenetics: Chemical biology tools come of age
Molecular epigenetics: Chemical biology tools come of age. John D. Bagert, et al. Annu Rev Biochem. ;90:287-320. PMC8284505, F8

Oxidized 5-methylcytosine modifications as epigenetic regulators. (a) DNA modifications at the C5 position of cytosine. Successive steps of oxidation of 5mC serve as an active demethylation pathway, however, oxidized 5mC derivatives have been shown to serve distinct epigenetic regulatory functions in eukaryotic cells. (b) An oligo probe for the detection of 5fC at specific sites within eukaryotic DNA. Positioning a hydroxylamine-modified uracil four base pairs to the 5’-direction relative to 5fC exhibited highly efficient and selective reactions. Diaminobenzene is used as a catalyst to increase the rate of reaction. (c) Affinity purification of cytosine reader proteins using modified oligonucleotides as bait. Interacting proteins were identified by quantitative proteomics using the stable isotope labelling with amino acids in cell culture (SILAC) approach. (d) Generation of 5fC modifications by incorporation of photolabile 5fC precursors into nucleosome DNA. Irradiation produced the 5fC marks in situ, demonstrating that DNA-histone crosslinks can form within the folded nucleosome structure. PDB, 1kx5.

Candidate Mus musculus genes, from OCR of the figure and alias matching: Tdg, oh, ap, fc
